Organism: Homo sapiens

Ligands in cell-cell communication lists:
- (-)-alpha-Narcotine: listed by MetaLinksDB; metabolite binding; score 908
- (±)-alpha-Narcotine: listed by MetaLinksDB; metabolite binding; score 900
- 2-Ethylpyrazine: listed by MetaLinksDB; metabolite binding; score 900
- Amygdalin: listed by MetaLinksDB; metabolite binding; score 911
- Arbutin: listed by MetaLinksDB; metabolite binding; score 900
- Coumarin: listed by MetaLinksDB; metabolite binding; score 900
- Isohumulone A: listed by MetaLinksDB; metabolite binding; score 900
- Quassin: listed by MetaLinksDB; metabolite binding; score 900

Receptor: TAS2R43
Protein name: Taste receptor type 2 member 43